Reaction: H2O + Tryptamine 5'-uridine phosphoramidate <-> UMP + Tryptamine (SABIO-RK)

Escherichia coli: Hydrolases (EC 3), hinT (P0ACE7). Source: Phosphoramidate pronucleotides: a comparison of the phosphoramidase substrate specificity of human and Escherichia coli histidine triad nucleotide binding proteins (PMID 17217311).
  H2O + Tryptamine 5'-uridine phosphoramidate => UMP + Tryptamine; rate law Michaelis-Menten; recombinant; pH 7.2, 25 °C; concentration(Tryptamine 5'-uridine phosphoramidate) 4e-06 to 5e-05 M, kcat 2.4 ± 0.6 s^-1, Km(Tryptamine 5'-uridine phosphoramidate) 4.2e-05 ± 1.5e-05 M, kcat/Km(Tryptamine 5'-uridine phosphoramidate) 7e+04 ± 6e+04 M^-1 s^-1
Homo sapiens: Hydrolases (EC 3), HINT1 (P49773). Source: Phosphoramidate pronucleotides: a comparison of the phosphoramidase substrate specificity of human and Escherichia coli histidine triad nucleotide binding proteins (PMID 17217311).
  Tryptamine 5'-uridine phosphoramidate + H2O => UMP + Tryptamine; tissue CEM cell; rate law Michaelis-Menten; recombinant; pH 7.2, 25 °C; Km(Tryptamine 5'-uridine phosphoramidate) 2.2e-06 ± 4e-07 M, concentration(Tryptamine 5'-uridine phosphoramidate) 5e-09 to 5e-05 M, kcat 2.5 ± 0.3 s^-1, kcat/Km(Tryptamine 5'-uridine phosphoramidate) 1.2e+06 ± 5e+05 M^-1 s^-1
Homo sapiens: Hydrolases (EC 3), HINT3 (Q9NQE9). Source: Evidence that human histidine triad nucleotide binding protein 3 (Hint3) is a distinct branch of the histidine triad (HIT) superfamily (PMID 17870088).
  H2O + Tryptamine 5'-uridine phosphoramidate => Tryptamine + UMP; rate law Michaelis-Menten; recombinant; pH 7.2, 25 °C; Km(Tryptamine 5'-uridine phosphoramidate) 0.000121 ± 2e-05 M, concentration(Tryptamine 5'-uridine phosphoramidate) 1e-05 to 5e-05 M, kcat/Km(Tryptamine 5'-uridine phosphoramidate) 1200 ± 400 M^-1 s^-1, kcat 0.14 ± 0.02 s^-1
  H2O + Tryptamine 5'-uridine phosphoramidate => UMP + Tryptamine; rate law Michaelis-Menten; recombinant; pH 7.2, 25 °C; kcat/Km(Tryptamine 5'-uridine phosphoramidate) 660 ± 10 M^-1 s^-1, Km(Tryptamine 5'-uridine phosphoramidate) 0.000164 ± 1e-06 M, concentration(Tryptamine 5'-uridine phosphoramidate) 1e-05 to 5e-05 M, kcat 0.11 ± 0.001 s^-1